NAD(+) biosynthesis in Helicobacter hepaticus (strain ATCC 51449 / 3B1)

Class: Cofactor biosynthesis

Sub-pathway: deamido-NAD(+) from nicotinate D-ribonucleotide
Step 1 of 1: Probable nicotinate-nucleotide adenylyltransferase, gene nadD (HH_0351), UniProt Q7VJ92, EC 2.7.7.18
  nicotinate beta-D-ribonucleotide + ATP + H(+) = deamido-NAD(+) + diphosphate [RHEA:22860]
  Evidence for the pathway: by sequence model

Sub-pathway: NAD(+) from deamido-NAD(+) (ammonia route)
Step 1 of 1: NH(3)-dependent NAD(+) synthetase, gene nadE (HH_1008), UniProt Q7VHF9, EC 6.3.1.5
  deamido-NAD(+) + NH4(+) + ATP = AMP + diphosphate + NAD(+) + H(+) [RHEA:21188]
  Function: Catalyzes the ATP-dependent amidation of deamido-NAD to form NAD. Uses ammonia as a nitrogen source.
  Evidence for the pathway: by sequence model
